MNXR102233: Oxalate decarboxylase

Reaction: CO2 + formate = H(+) + oxalate
Mass and charge balanced.
Compounds:
- CO2 (MNXM13; chebi:16526), CO2, charge 0, SMILES O=C=O
- formate (MNXM39; chebi:15740), CHO2, charge -1, SMILES [H]C(=O)[O-]
- H(+) (MNXM1; mnx:PROTON), H, charge 1, SMILES [H+]
- oxalate (MNXM291; chebi:30623), C2O4, charge -2, SMILES O=C([O-])C(=O)[O-]
EC numbers: 4.1.1.2 (oxalate decarboxylase)

The same reaction in each source database:
- BiGG OXADC (Oxalate decarboxylase): CO2 CO2 + Formate = H+ + Oxalate
- BiGG OXADCm (Oxalate decarboxylase): CO2 CO2 + Formate = H+ + Oxalate
- KEGG R00522 (oxalate carboxy-lyase): Oxalate <=> Formate + CO2
- MetaCyc OXALATE-DECARBOXYLASE-RXN: oxalate + H+ => formate + CO2
- Rhea 16509: oxalate + H(+) = formate + CO2
- SABIO-RK 941: Oxalate = CO2 + Formate
- ModelSEED rxn00373 (Oxalate carboxy-lyase; Oxalate decarboxylase; R00522; oxalate carboxy-lyase; oxalate carboxy-lyase (formate-forming); oxalate decarboxylase): H+ + Oxalate = CO2 + Formate
- ModelSEED rxn34248 (Oxalate decarboxylase; Oxalate carboxy-lyase; R_OXADCm; oxalate carboxy-lyase; oxalate carboxy-lyase (formate-forming); oxalate decarboxylase): H+ + Oxalate = CO2 + Formate
- VMH OXACL: h + oxalate(2-) => Carbon dioxide + Formate
